Relations of Homo sapiens GTPBP1 in Comparative Toxicogenomics Database, through Pathway Commons
This database curates links between chemicals and genes. Its gene-to-gene pairs are inferred by rule, often only because both genes are linked to the same chemical, so the cited papers may not show a direct effect.

GTPBP1 has its expression controlled by NOG [PMID 27188386].
GTPBP1 has its state changed by AQP7 [PMID 11972053, 32406909]; AQP9 [PMID 11972053, 19341753, 32406909]; AS3MT [PMID 28537708, 32406909]; CTSL [PMID 23968587, 32406909]; GSTO1 [PMID 16930657, 32406909]; OGA; PNP [PMID 12928150, 19248796, 32406909]; SLCO1B1 [PMID 16479312, 32406909].
GTPBP1 is affected by 4,4'-sulfonyldiphenol [PMID 31601247]; 4-(N-nitrosomethylamino)-1-(3-pyridyl)butan-1-one [PMID 19038236]; 5-aza-2'-deoxycytidine [PMID 19194470]; FR900359 [PMID 37730182]; N(alpha)-methyl-L-tryptophan [PMID 31054353]; all-trans-retinoic acid [PMID 33167477]; arsenite(3-) [PMID 32406909]; bisphenol A [PMID 29275510, 31601247, 34947998]; bisphenol F [PMID 31601247]; bortezomib [PMID 20977926]; cadmium atom [PMID 35301059]; caffeine [PMID 35688186]; coumarin [PMID 35688186]; cyclosporin A [PMID 25562108]; cytarabine [PMID 19194470]; dicrotophos [PMID 28302478]; dorsomorphin [PMID 27188386]; doxorubicin [PMID 29803840]; enzyme inhibitor [PMID 23301498]; ethyl methanesulfonate [PMID 23649840]; fulvestrant [PMID 31601247]; ivermectin [PMID 32959892]; leflunomide [PMID 28988120]; methyl methanesulfonate [PMID 23649840, 26011545]; ozone [PMID 35430440].
GTPBP1 is affected by ribonucleotide; sodium arsenite [PMID 30528433]; urethane [PMID 28818685]; valproic acid [PMID 26272509, 27188386].
GTPBP1 is in a complex with G3BP1.